Phenylalanine metabolism in Arabidopsis thaliana
Subsystem of Published model iRS1597, a genome-scale metabolic model of Arabidopsis thaliana. It holds 13 reactions and 84 genes.
The model file names no subsystems; reactions are grouped by the subsystem or pathway that their identifiers have in BiGG, VMH, KEGG or MetaCyc, so a group may be only a fragment of its pathway.

1. L-Phenylalanine:2-oxoglutarate aminotransferase
   L-Glutamate + Phenylpyruvate ⇌ 2-Oxoglutarate + L-Phenylalanine  (cytoplasm)
   Genes: (ASP4 [AT1G62800] or ASP2 [AT5G19550]) or TAT7 [AT5G53970]

2. L-phenylalanine ammonia-lyase (trans-cinnamate-forming)
   NH3 + trans-Cinnamate ⇌ L-Phenylalanine  (cytoplasm)
   Genes: PAL1 [AT2G37040] or PAL4 [AT3G10340] or PAL2 [AT3G53260] or PAL3 [AT5G04230]

3. L-phenylalanine:oxygen oxidoreductase (decarboxylating)
   Oxygen + L-Phenylalanine → CO2 + 2-Phenylacetamide  (cytoplasm)
   Genes: RCI3 [AT1G05260] or PER4 [AT1G14540] or AT1G14550 or AT1G24110 or AT1G30870 or AT1G34510 or AT1G44970 or AT1G49570 or AT1G68850 or AT1G71695 or AT2G18140 or AT2G18150 or AT2G18980 or AT2G22420 or AT2G24800 or AT2G34060 or AT2G37130 or AT2G38380 or AT2G38390 or AT2G39040 or AT2G41480 or AT2G43480 or AT3G01190 or AT3G03670 or AT3G17070 or AT3G21770 or AT3G28200 or PRXCA [AT3G49110] or PRXCB [AT3G49120] or AT3G49960 or Prx37 [AT4G08770] or AT4G08780 or AT4G11290 or AT4G16270 or AT4G17690 or PRXR1 [AT4G21960] or AT4G26010 or AT4G30170 or AT4G31760 or AT4G33420 or AT4G36430 or AT4G37520 or AT4G37530 or PRX52 [AT5G05340] or PA2 [AT5G06720] or AT5G06730 or AT5G14130 or AT5G15180 or AT5G17820 or AT5G19880 or AT5G19890 or RHS18 [AT5G22410] or AT5G24070 or AT5G40150 or PER64 [AT5G42180] or AT5G47000 or AT5G51890 or AT5G58390 or AT5G58400 or AT5G64100 or AT5G64110 or AT5G64120 or AT5G66390 or RHS19 [AT5G67400]

4. 4-hydroxy-2-oxopentanoate pyruvate-lyase (acetaldehyde-forming)
   4-Hydroxy-2-oxopentanoate ⇌ Pyruvate + Acetaldehyde  (cytoplasm)

5. Phenylpyruvate:oxygen oxidoreductase (hydroxylating,decarboxylating)
   Oxygen + Phenylpyruvate → CO2 + 2-Hydroxyphenylacetate  (cytoplasm)
   Genes: PDS1 [AT1G06570]

6. R05487_c
   NADH + Oxygen + H+ + Phenylacetic acid ⇌ H2O + NAD+ + 2-Hydroxyphenylacetate  (cytoplasm)
   Genes: YUC3 [AT1G04610]

7. phenylpyruvate carboxy-lyase (phenylacetaldehyde-forming)
   H+ + Phenylpyruvate ⇌ CO2 + Phenylacetaldehyde  (cytoplasm)
   Genes: AT4G09520

8. S-Adenosyl-L-methionine:caffeoyl-CoA 3-O-methyltransferase
   S-Adenosyl-L-homocysteine + H+ + Feruloyl-CoA → S-Adenosyl-L-methionine + Caffeoyl-CoA  (cytoplasm)
   Genes: AT1G24735 and CCoAOMT1 [AT4G34050]

9. p-coumaroyl-CoA:caffeoyl-CoA 3-hydroxylase
   Caffeoyl-CoA → p-Coumaroyl-CoA  (cytoplasm)
   Genes: CYP98A8 [AT1G74540] or CYP98A9 [AT1G74550] or CYP98A3 [AT2G40890]

10. R05841_c
   CoA + H+ + Phenylacetylglycine ⇌ Glycine + Phenylacetyl-CoA  (cytoplasm)
   Genes: CTF7 [AT4G31400]

11. (3S)-3-hydroxyacyl-CoA hydro-lyase
   H2O + 5-Carboxy-2-pentenoyl-CoA → (3S)-3-Hydroxyadipyl-CoA  (cytoplasm)
   Genes: (MFP2 [AT3G06860] and AIM1 [AT4G29010]) or ECHIA [AT4G16210] or AT4G16800

12. (S)-3-hydroxyacyl-CoA:NAD+ oxidoreductase
   NAD+ + (3S)-3-Hydroxyadipyl-CoA ⇌ NADH + H+ + 3-Oxoadipyl-CoA  (cytoplasm)
   Genes: MFP2 [AT3G06860]

13. Succinyl-CoA:acetyl-CoA C-acyltransferase;
   CoA + 3-Oxoadipyl-CoA → Acetyl-CoA + Succinyl-CoA  (cytoplasm)